MXD4 (MAX dimerization protein 4)
Homo sapiens, CollecTRI2

Regulator class: DNA-binding transcription factor
Content: signed links from curated resources and from text mining of abstracts (ExTRI2); counts in brackets are statements of an increase or a decrease

Repressed targets (3):
- ID2 (inhibitor of DNA binding 2): ExTRI2, NTNU Curated (0 up, 2 down); PMID 12824180
- MYC (MYC proto-oncogene, bHLH transcription factor): ExTRI2 (0 up, 3 down); PMID 33941591, 36007550, 23303785
- POLR3G (RNA polymerase III subunit G): ExTRI2 (0 up, 2 down); PMID 37894362

Targets with no sign in the literature, given a negative sign by the database's default rules (1):
- ODC1 (ornithine decarboxylase 1): HTRI, TRRUST, DoRothEA_A; PMID 19789310
